Pathway: siroheme biosynthesis
Organism: Zymomonas mobilis subsp. mobilis (strain ATCC 31821 / ZM4 / CP4)

Class: Porphyrin-containing compound metabolism

Sub-pathway: precorrin-2 from uroporphyrinogen III
Step 1 of 1: Siroheme synthase, gene cysG (ZMO0006), UniProt Q5NRM4, EC 2.1.1.107, 1.3.1.76, 4.99.1.4
  uroporphyrinogen III + 2 S-adenosyl-L-methionine = precorrin-2 + 2 S-adenosyl-L-homocysteine + H(+) [RHEA:32459]
  precorrin-2 + NAD(+) = sirohydrochlorin + NADH + 2 H(+) [RHEA:15613]
  siroheme + 2 H(+) = sirohydrochlorin + Fe(2+) [RHEA:24360]
  Function: Multifunctional enzyme that catalyzes the SAM-dependent methylations of uroporphyrinogen III at position C-2 and C-7 to form precorrin-2 via precorrin-1. Then it catalyzes the NAD-dependent ring dehydrogenation of precorrin-2 to yield sirohydrochlorin. Finally, it catalyzes the ferrochelation of sirohydrochlorin to yield siroheme.
  Evidence for the pathway: by sequence model

Sub-pathway: sirohydrochlorin from precorrin-2
Step 1 of 1: Siroheme synthase, gene cysG (ZMO0006), UniProt Q5NRM4, EC 2.1.1.107, 1.3.1.76, 4.99.1.4
  uroporphyrinogen III + 2 S-adenosyl-L-methionine = precorrin-2 + 2 S-adenosyl-L-homocysteine + H(+) [RHEA:32459]
  precorrin-2 + NAD(+) = sirohydrochlorin + NADH + 2 H(+) [RHEA:15613]
  siroheme + 2 H(+) = sirohydrochlorin + Fe(2+) [RHEA:24360]
  Evidence for the pathway: by sequence model

Sub-pathway: siroheme from sirohydrochlorin
Step 1 of 1: Siroheme synthase, gene cysG (ZMO0006), UniProt Q5NRM4, EC 2.1.1.107, 1.3.1.76, 4.99.1.4
  uroporphyrinogen III + 2 S-adenosyl-L-methionine = precorrin-2 + 2 S-adenosyl-L-homocysteine + H(+) [RHEA:32459]
  precorrin-2 + NAD(+) = sirohydrochlorin + NADH + 2 H(+) [RHEA:15613]
  siroheme + 2 H(+) = sirohydrochlorin + Fe(2+) [RHEA:24360]
  Evidence for the pathway: by sequence model
